CENPE: innate immunity interactions
Curated in InnateDB. Organism: Homo sapiens.

CENPE interacts with SKP1 (physical association). far western blotting, epithelial cell, cervical cancer cell line, PMID 16682006; anti tag coimmunoprecipitation, kidney cell line, PMID 16682006